# Trandolapril and verapamil hydrochloride
KEGG drug D10282
Also called: Tarka (TN)

## Properties
Component: Trandolapril, Verapamil hydrochloride

## Efficacy
Antihypertensive

## Diseases
Hypertension

## Class
Cardiovascular agent
DG01925  Renin-angiotensin system inhibitor
DG03231  Antihypertensive

## Classification
Anatomical Therapeutic Chemical (ATC) classification > C CARDIOVASCULAR SYSTEM > C09 AGENTS ACTING ON THE RENIN-ANGIOTENSIN SYSTEM > C09B ACE INHIBITORS, COMBINATIONS > C09BB ACE inhibitors and calcium channel blockers > C09BB10 Trandolapril and verapamil
USP drug classification > Cardiovascular Agents > Cardiovascular Agents, Combinations > Trandolapril/ Verapamil Hydrochloride
Drug groups > Cardiovascular agent > DG01925  Renin-angiotensin system inhibitor
Drug groups > Cardiovascular agent > DG03231  Antihypertensive
Drug classes > Cardiovascular agent > DG03231  Antihypertensive

## Comment
ATC code: C09BB10
Product: D10282<US>

## Cross-references
PubChem: 163312313
